Organism: Aspergillus fumigatus (strain CBS 144.89 / FGSC A1163 / CEA10) (Neosartorya fumigata)

Sub-pathway: L-methionine from S-methyl-5-thio-alpha-D-ribose 1-phosphate
Step 1 of 6: Methylthioribose-1-phosphate isomerase, gene mri1, UniProt B0Y5C3, EC 5.3.1.23
  5-(methylsulfanyl)-alpha-D-ribose 1-phosphate = 5-(methylsulfanyl)-D-ribulose 1-phosphate [RHEA:19989]
  Location: Cytoplasm. Nucleus
  Evidence for the pathway: by sequence model
Step 2 of 6: Methylthioribulose-1-phosphate dehydratase, gene mde1, UniProt B0Y4N9, EC 4.2.1.109
  5-(methylsulfanyl)-D-ribulose 1-phosphate = 5-methylsulfanyl-2,3-dioxopentyl phosphate + H2O [RHEA:15549]
  Cofactors: Zn(2+)
  Location: Cytoplasm
  Evidence for the pathway: by sequence model

Pathway: L-methionine biosynthesis via salvage pathway (amino-acid biosynthesis) in Aspergillus fumigatus (strain CBS 144.89 / FGSC A1163 / CEA10) (Neosartorya fumigata).
